Oxidized flavodoxin (cpd12207) in ModelSEED biochemistry

Synonyms: oxidized [flavodoxin]

KEGG C02869

Formed in:
- ATP [inside] + 6 H+ [outside] + N2 [inside] + 6 Reduced flavodoxin [outside] <=> ADP [inside] + Phosphate [outside] + 2 NH3 [outside] + 6 Oxidized flavodoxin [inside] (rxn06875, EC 1.19.6.1)
- H2O + ATP + N2 + 6 Reduced flavodoxin <=> ADP + Phosphate + 2 NH3 + 6 Oxidized flavodoxin (rxn15526, EC 1.19.6.1)
- NADP + H+ + Reduced flavodoxin <=> NADPH + Oxidized flavodoxin (rxn32427, EC 1.18.1.2)
- ATP + 2 H+ + Reduced flavodoxin <=> H2O + dATP + Oxidized flavodoxin (rxn32634)
- GTP + 2 H+ + Reduced flavodoxin <=> H2O + dGTP + Oxidized flavodoxin (rxn32799)
- UTP + 2 H+ + Reduced flavodoxin <=> H2O + dUTP + Oxidized flavodoxin (rxn32887)
- CTP + 2 H+ + Reduced flavodoxin <=> H2O + dCTP + Oxidized flavodoxin (rxn33635)
- 3 O2 + Acyl-[acyl-carrier protein] + 2 Reduced flavodoxin <=> 3 H2O + 2 Oxidized flavodoxin + n-Alkanal + Pimelyl-[acyl-carrier protein] (rxn40022, EC 1.14.15.12)
- 2 S-Adenosyl-L-methionine + Reduced flavodoxin + a menaquinone <=> S-Adenosyl-homocysteine + L-Methionine + 3 H+ + 5'-Deoxyadenosine + Oxidized flavodoxin + an 8-methylmenaquinone (rxn48826)
- 2 S-Adenosyl-L-methionine + Heme + 2 Reduced flavodoxin <=> S-Adenosyl-homocysteine + L-Methionine + 5'-Deoxyadenosine + Fe+2 + 2 Oxidized flavodoxin + anaerobilin (rxn48987)
- 16 H2O + 16 ATP + N2 + 4 Reduced flavodoxin <=> 16 ADP + 16 Phosphate + 2 NH3 + 18 H+ + H2 + 4 Oxidized flavodoxin (rxn49001)
- O2 + 1,8-Cineol + Reduced flavodoxin <=> H2O + H+ + Oxidized flavodoxin + 2-endo-hydroxy-1,8-cineole (rxn50110)
- dTDP-4-oxo-2,6-dideoxy-alpha-D-glucose + Reduced flavodoxin <=> H2O + H+ + Oxidized flavodoxin + dTDP-4-oxo-2,3,6-trideoxy-D-glucose (rxn52769)
- 4 O2 + 2 L-Arginine + 3 Reduced flavodoxin <=> 4 H2O + 5 H+ + 2 Citrulline + 2 NO + 3 Oxidized flavodoxin (rxn53300)
- O2 + L-Arginine + Reduced flavodoxin <=> H2O + H+ + Oxidized flavodoxin + L-hydroxyarginine (rxn53301)
- 2 O2 + Reduced flavodoxin + 2 L-hydroxyarginine <=> 2 H2O + 3 H+ + 2 Citrulline + 2 NO + Oxidized flavodoxin (rxn53302)
- 3 O2 + 2 Reduced flavodoxin + a C2-C8-saturated long-chain fatty acyl-[ACP] <=> 3 H2O + 3 H+ + RCHO + 2 Oxidized flavodoxin + 6-carboxyhexanoyl-[ACP] (rxn53371)
- O2 + Reduced flavodoxin + a C2-C8-saturated long-chain fatty acyl-[ACP] <=> H2O + H+ + Oxidized flavodoxin + a (7S)-7-hydroxy-C2-C8-saturated long-chain fatty acyl-[ACP] (rxn53393)
- O2 + Reduced flavodoxin + a (7S)-7-hydroxy-C2-C8-saturated long-chain fatty acyl-[ACP] <=> H2O + H+ + Oxidized flavodoxin + a (7R,8R)-7,8-dihydroxy-C2-C8-saturated long-chain fatty acyl-[ACP] (rxn53394)
- O2 + Reduced flavodoxin + a (7R,8R)-7,8-dihydroxy-C2-C8-saturated long-chain fatty acyl-[ACP] <=> 2 H2O + H+ + RCHO + Oxidized flavodoxin + 7-Oxoheptanoyl-ACPs (rxn53395)
- 2 S-Adenosyl-L-methionine + Reduced flavodoxin + a 2-demethylmenaquinone <=> S-Adenosyl-homocysteine + L-Methionine + 3 H+ + 5'-Deoxyadenosine + Oxidized flavodoxin + a 2-demethyl-8-methylmenaquinone (rxn54343)
Consumed in:
- H2O + 2 H+ + 1-Hydroxy-2-methyl-2-butenyl 4-diphosphate + Oxidized flavodoxin <=> 2-C-methyl-D-erythritol2-4-cyclodiphosphate + Reduced flavodoxin (rxn51757)
- CoA + Pyruvate + 2 H+ + Oxidized flavodoxin <=> CO2 + Acetyl-CoA + Reduced flavodoxin (rxn51862)
- H2O + Oxidized flavodoxin + 7-Oxoheptanoyl-ACPs <=> Reduced flavodoxin + 6-carboxyhexanoyl-[ACP] (rxn53396)